Pathway: isopentenyl diphosphate biosynthesis via DXP pathway
Organism: Pasteurella multocida (strain Pm70)

Class: Isoprenoid biosynthesis

Sub-pathway: isopentenyl diphosphate from 1-deoxy-D-xylulose 5-phosphate
Step 1 of 6: 1-deoxy-D-xylulose 5-phosphate reductoisomerase, gene dxr (PM1988), UniProt P57985, EC 1.1.1.267
  1-deoxy-D-xylulose 5-phosphate + NADPH + H(+) => 2-C-methyl-D-erythritol 4-phosphate + NADP(+) [RHEA:13717]
  Cofactors: Mg(2+), Mn(2+)
  Evidence for the pathway: by sequence model
Step 2 of 6: 2-C-methyl-D-erythritol 4-phosphate cytidylyltransferase, gene ispD (PM1608), UniProt P57953, EC 2.7.7.60
  2-C-methyl-D-erythritol 4-phosphate + CTP + H(+) = 4-CDP-2-C-methyl-D-erythritol + diphosphate [RHEA:13429]
  Evidence for the pathway: by sequence model
Step 3 of 6: 4-diphosphocytidyl-2-C-methyl-D-erythritol kinase, gene ispE (PM0245), UniProt P57833, EC 2.7.1.148
  4-CDP-2-C-methyl-D-erythritol + ATP = 4-CDP-2-C-methyl-D-erythritol 2-phosphate + ADP + H(+) [RHEA:18437]
  Evidence for the pathway: by sequence model
Step 4 of 6: 2-C-methyl-D-erythritol 2,4-cyclodiphosphate synthase, gene ispF (PM1609), UniProt P57954, EC 4.6.1.12
  4-CDP-2-C-methyl-D-erythritol 2-phosphate = 2-C-methyl-D-erythritol 2,4-cyclic diphosphate + CMP [RHEA:23864]
  Cofactors: a divalent metal cation
  Evidence for the pathway: by sequence model
Step 5 of 6: 4-hydroxy-3-methylbut-2-en-1-yl diphosphate synthase (flavodoxin), gene ispG (PM2010), UniProt P57987, EC 1.17.7.3
  (2E)-4-hydroxy-3-methylbut-2-enyl diphosphate + oxidized [flavodoxin] + H2O + 2 H(+) = 2-C-methyl-D-erythritol 2,4-cyclic diphosphate + reduced [flavodoxin] [RHEA:43604]
  Cofactors: [4Fe-4S] cluster
  Evidence for the pathway: by sequence model
Step 6 of 6: 4-hydroxy-3-methylbut-2-enyl diphosphate reductase, gene ispH (PM1664), UniProt P57960, EC 1.17.7.4
  isopentenyl diphosphate + 2 oxidized [2Fe-2S]-[ferredoxin] + H2O = (2E)-4-hydroxy-3-methylbut-2-enyl diphosphate + 2 reduced [2Fe-2S]-[ferredoxin] + 2 H(+) [RHEA:24488]
  dimethylallyl diphosphate + 2 oxidized [2Fe-2S]-[ferredoxin] + H2O = (2E)-4-hydroxy-3-methylbut-2-enyl diphosphate + 2 reduced [2Fe-2S]-[ferredoxin] + 2 H(+) [RHEA:24825]
  Cofactors: [4Fe-4S] cluster
  Evidence for the pathway: by sequence model
